Choline (part 23 of 28)
Mus musculus, Comparative Toxicogenomics Database, MeSH D002794

- [Methionine deficiency co-treated with Choline deficiency co-treated with Folic Acid deficiency] results in increased expression of SOWAHB mRNA (PMID 20938992)
- [Methionine deficiency co-treated with Choline deficiency co-treated with Folic Acid deficiency] results in decreased methylation of SOX1 gene (PMID 20938992)
- [Methionine deficiency co-treated with Choline deficiency co-treated with Folic Acid deficiency] results in increased methylation of SOX11 gene (PMID 20938992)
- [Methionine deficiency co-treated with Choline deficiency co-treated with Folic Acid deficiency] results in increased methylation of SOX12 gene (PMID 20938992)
- [Methionine deficiency co-treated with Choline deficiency co-treated with Folic Acid deficiency] results in increased methylation of SOX18 gene (PMID 20938992)
- [Methionine deficiency co-treated with Choline deficiency co-treated with Folic Acid deficiency] results in increased methylation of SOX3 gene (PMID 20938992)
- [Methionine deficiency co-treated with Choline deficiency co-treated with Folic Acid deficiency] results in decreased methylation of and results in increased expression of SOX4 (PMID 20938992)
- [Methionine deficiency co-treated with Choline deficiency co-treated with Folic Acid deficiency] results in decreased methylation of SOX4 gene (PMID 20938992)
- [Methionine deficiency co-treated with Choline deficiency co-treated with Folic Acid deficiency] results in increased expression of SOX4 mRNA (PMID 20938992)
- [Methionine deficiency co-treated with Choline deficiency co-treated with Folic Acid deficiency] results in decreased expression of SOX6 mRNA (PMID 20938992)
- [Methionine deficiency co-treated with Choline deficiency co-treated with Folic Acid deficiency] results in decreased methylation of and results in increased expression of SOX9 (PMID 20938992)
- [Methionine deficiency co-treated with Choline deficiency co-treated with Folic Acid deficiency] results in decreased methylation of SOX9 gene (PMID 20938992)
- [Methionine deficiency co-treated with Choline deficiency co-treated with Folic Acid deficiency] results in increased expression of SOX9 mRNA (PMID 20938992)
- [Methionine deficiency co-treated with Choline deficiency co-treated with Folic Acid deficiency] results in decreased methylation of SP1 gene (PMID 20938992)
- [Methionine deficiency co-treated with Choline deficiency co-treated with Folic Acid deficiency] results in decreased methylation of SP8 gene (PMID 20938992)
- [Methionine deficiency co-treated with Choline deficiency co-treated with Folic Acid deficiency] results in increased expression of SPACA1 mRNA (PMID 20938992)
- [Methionine deficiency co-treated with Choline deficiency co-treated with Folic Acid deficiency] results in increased methylation of SPACA6 gene (PMID 20938992)
- [Methionine deficiency co-treated with Choline deficiency co-treated with Folic Acid deficiency] results in decreased methylation of SPAG1 gene (PMID 20938992)
- [Methionine deficiency co-treated with Choline deficiency co-treated with Folic Acid deficiency] results in increased methylation of SPAG4 gene (PMID 20938992)
- [Methionine deficiency co-treated with Choline deficiency co-treated with Folic Acid deficiency] results in decreased methylation of SPAG9 gene (PMID 20938992)
- [Methionine deficiency co-treated with Choline deficiency co-treated with Folic Acid deficiency] results in increased expression of SPARC mRNA (PMID 20938992)
- [Methionine deficiency co-treated with Choline deficiency co-treated with Folic Acid deficiency] results in increased expression of SPARCL1 mRNA (PMID 20938992)
- [Methionine deficiency co-treated with Choline deficiency co-treated with Folic Acid deficiency] results in increased expression of SPATA6 mRNA (PMID 20938992)
- [Methionine deficiency co-treated with Choline deficiency co-treated with Folic Acid deficiency] results in increased expression of SPDL1 mRNA (PMID 20938992)
- [Methionine deficiency co-treated with Choline deficiency co-treated with Folic Acid deficiency] results in increased expression of SPEG mRNA (PMID 20938992)
- [Methionine deficiency co-treated with Choline deficiency co-treated with Folic Acid deficiency] results in increased methylation of SPEG gene (PMID 20938992)
- [Methionine deficiency co-treated with Choline deficiency co-treated with Folic Acid deficiency] results in decreased methylation of SPEN gene (PMID 20938992)
- [Methionine deficiency co-treated with Choline deficiency co-treated with Folic Acid deficiency] results in increased expression of SPG21 mRNA (PMID 20938992)
- [Methionine deficiency co-treated with Choline deficiency co-treated with Folic Acid deficiency] results in increased methylation of SPG21 gene (PMID 20938992)
- [Methionine deficiency co-treated with Choline deficiency co-treated with Folic Acid deficiency] results in increased expression of SPHK1 mRNA (PMID 20938992)
- [Methionine deficiency co-treated with Choline deficiency co-treated with Folic Acid deficiency] results in decreased methylation of SPHK2 gene (PMID 20938992)
- [Methionine deficiency co-treated with Choline deficiency co-treated with Folic Acid deficiency] results in increased expression of SPI1 mRNA (PMID 20938992)
- [Methionine deficiency co-treated with Choline deficiency co-treated with Folic Acid deficiency] results in increased expression of SPIC mRNA (PMID 20938992)
- [Methionine deficiency co-treated with Choline deficiency co-treated with Folic Acid deficiency] results in increased expression of SPIN2C mRNA (PMID 20938992)
- [Methionine deficiency co-treated with Choline deficiency co-treated with Folic Acid deficiency] results in increased expression of SPINK5 mRNA (PMID 20938992)
- [Methionine deficiency co-treated with Choline deficiency co-treated with Folic Acid deficiency] results in increased expression of SPINT1 mRNA (PMID 20938992)
- [Methionine deficiency co-treated with Choline deficiency co-treated with Folic Acid deficiency] results in increased methylation of SPINT1 gene (PMID 20938992)
- [Methionine deficiency co-treated with Choline deficiency co-treated with Folic Acid deficiency] results in increased expression of SPIRE1 mRNA (PMID 20938992)
- [Methionine deficiency co-treated with Choline deficiency co-treated with Folic Acid deficiency] results in increased expression of SPIRE2 mRNA (PMID 20938992)
- [Methionine deficiency co-treated with Choline deficiency co-treated with Folic Acid deficiency] results in increased methylation of SPIRE2 gene (PMID 20938992)
- [Methionine deficiency co-treated with Choline deficiency co-treated with Folic Acid deficiency] results in decreased methylation of SPOCK1 gene (PMID 20938992)
- [Methionine deficiency co-treated with Choline deficiency co-treated with Folic Acid deficiency] results in decreased methylation of and results in increased expression of SPON1 (PMID 20938992)
- [Methionine deficiency co-treated with Choline deficiency co-treated with Folic Acid deficiency] results in decreased methylation of SPON1 gene (PMID 20938992)
- [Methionine deficiency co-treated with Choline deficiency co-treated with Folic Acid deficiency] results in increased expression of SPON1 mRNA (PMID 20938992)
- [Methionine deficiency co-treated with Choline deficiency co-treated with Folic Acid deficiency] results in increased expression of SPP1 mRNA (PMID 20938992)
- [Methionine deficiency co-treated with Choline deficiency] results in increased expression of SPP1 mRNA (PMID 25712622)
- Quercetin inhibits the reaction [[Methionine deficiency co-treated with Choline deficiency] results in increased expression of SPP1 mRNA] (PMID 25712622)
- [Methionine deficiency co-treated with Choline deficiency co-treated with Folic Acid deficiency] results in decreased methylation of SPR gene (PMID 20938992)
- [Methionine deficiency co-treated with Choline deficiency co-treated with Folic Acid deficiency] results in decreased methylation of SPRED1 gene (PMID 20938992)
- [Methionine deficiency co-treated with Choline deficiency co-treated with Folic Acid deficiency] results in decreased methylation of SPRED2 gene (PMID 20938992)
- [Methionine deficiency co-treated with Choline deficiency co-treated with Folic Acid deficiency] results in increased expression of SPRR1A mRNA (PMID 20938992)
- [Methionine deficiency co-treated with Choline deficiency co-treated with Folic Acid deficiency] results in increased expression of SPSB1 mRNA (PMID 20938992)
- [Methionine deficiency co-treated with Choline deficiency co-treated with Folic Acid deficiency] results in increased methylation of SPSB4 gene (PMID 20938992)
- [Methionine deficiency co-treated with Choline deficiency co-treated with Folic Acid deficiency] results in increased expression of SPTBN1 mRNA (PMID 20938992)
- [Methionine deficiency co-treated with Choline deficiency co-treated with Folic Acid deficiency] results in increased methylation of SPTBN2 gene (PMID 20938992)
- [Methionine deficiency co-treated with Choline deficiency co-treated with Folic Acid deficiency] results in increased expression of SPTLC2 mRNA (PMID 20938992)
- [Methionine deficiency co-treated with Choline deficiency co-treated with Folic Acid deficiency] results in increased expression of SRC mRNA (PMID 20938992)
- [Methionine deficiency co-treated with Choline deficiency co-treated with Folic Acid deficiency] results in increased methylation of SRCIN1 gene (PMID 20938992)
- [Choline deficiency co-treated with Folic Acid deficiency co-treated with Methionine deficiency] results in decreased expression of SRD5A1 mRNA (PMID 29127188)
- [Methionine deficiency co-treated with Choline deficiency co-treated with Folic Acid deficiency] results in decreased methylation of SRD5A1 gene (PMID 20938992)
- [Methionine deficiency co-treated with Choline deficiency co-treated with Folic Acid deficiency] results in decreased methylation of SRD5A3 gene (PMID 20938992)
- 5-(3-methoxy-5-(4-methoxystyryl)phenoxy)-2,2-dimethylpentanoic acid analog inhibits the reaction [[Methionine deficiency co-treated with Choline deficiency] results in increased expression of SREBF1 mRNA] (PMID 30745416)
- 5-(3-methoxy-5-(4-methoxystyryl)phenoxy)-2,2-dimethylpentanoic acid analog inhibits the reaction [[Methionine deficiency co-treated with Choline deficiency] results in increased expression of SREBF1 protein] (PMID 30745416)
- alisol A 24-acetate inhibits the reaction [[Methionine deficiency co-treated with Choline deficiency] results in increased expression of SREBF1 protein] (PMID 27773935)
- Chenodeoxycholic Acid inhibits the reaction [[Methionine deficiency co-treated with Choline deficiency] results in increased expression of SREBF1 protein] (PMID 27773935)
- Fenofibrate inhibits the reaction [[Methionine deficiency co-treated with Choline deficiency] results in increased expression of SREBF1 mRNA] (PMID 19593819)
- [Methionine deficiency co-treated with Choline deficiency] results in increased expression of SREBF1 mRNA (PMID 19593819, 28973532, 30745416)
- [Methionine deficiency co-treated with Choline deficiency] results in increased expression of SREBF1 protein (PMID 27773935, 30745416)
- pirinixic acid inhibits the reaction [[Methionine deficiency co-treated with Choline deficiency] results in increased expression of SREBF1 mRNA] (PMID 19593819)
- pregna-4,17-diene-3,16-dione inhibits the reaction [alisol A 24-acetate inhibits the reaction [[Methionine deficiency co-treated with Choline deficiency] results in increased expression of SREBF1 protein]] (PMID 27773935)
- [Methionine deficiency co-treated with Choline deficiency co-treated with Folic Acid deficiency] results in decreased methylation of SRM gene (PMID 20938992)
- [Methionine deficiency co-treated with Choline deficiency co-treated with Folic Acid deficiency] results in increased methylation of SRPK1 gene (PMID 20938992)
- [Methionine deficiency co-treated with Choline deficiency co-treated with Folic Acid deficiency] results in increased expression of SRPX mRNA (PMID 20938992)
- [Methionine deficiency co-treated with Choline deficiency co-treated with Folic Acid deficiency] results in decreased expression of SRR mRNA (PMID 20938992)
- [Methionine deficiency co-treated with Choline deficiency co-treated with Folic Acid deficiency] results in decreased methylation of SRRM2 gene (PMID 20938992)
- [Methionine deficiency co-treated with Choline deficiency co-treated with Folic Acid deficiency] results in increased methylation of SRSF1 gene (PMID 20938992)
- [Methionine deficiency co-treated with Choline deficiency co-treated with Folic Acid deficiency] results in increased methylation of SRSF11 gene (PMID 20938992)
- [Methionine deficiency co-treated with Choline deficiency co-treated with Folic Acid deficiency] results in increased expression of SRXN1 mRNA (PMID 20938992)
- [Methionine deficiency co-treated with Choline deficiency co-treated with Folic Acid deficiency] results in decreased methylation of SS18L1 gene (PMID 20938992)
- [Methionine deficiency co-treated with Choline deficiency co-treated with Folic Acid deficiency] results in decreased expression of SSBP3 mRNA (PMID 20938992)
- [Methionine deficiency co-treated with Choline deficiency co-treated with Folic Acid deficiency] results in decreased methylation of and results in increased expression of SSBP4 (PMID 20938992)
- [Methionine deficiency co-treated with Choline deficiency co-treated with Folic Acid deficiency] results in decreased methylation of SSBP4 gene (PMID 20938992)
- [Methionine deficiency co-treated with Choline deficiency co-treated with Folic Acid deficiency] results in increased expression of SSBP4 mRNA (PMID 20938992)
- [Methionine deficiency co-treated with Choline deficiency co-treated with Folic Acid deficiency] results in decreased methylation of SSH2 gene (PMID 20938992)
- [Methionine deficiency co-treated with Choline deficiency co-treated with Folic Acid deficiency] results in decreased expression of SSPO mRNA (PMID 20938992)
- [Methionine deficiency co-treated with Choline deficiency co-treated with Folic Acid deficiency] results in decreased methylation of SSR2 gene (PMID 20938992)
- [Methionine deficiency co-treated with Choline deficiency co-treated with Folic Acid deficiency] results in decreased methylation of SSRP1 gene (PMID 20938992)
- [Methionine deficiency co-treated with Choline deficiency co-treated with Folic Acid deficiency] results in increased expression of ST14 mRNA (PMID 20938992)
- [Methionine deficiency co-treated with Choline deficiency co-treated with Folic Acid deficiency] results in increased expression of ST3GAL2 mRNA (PMID 20938992)
- [Methionine deficiency co-treated with Choline deficiency co-treated with Folic Acid deficiency] results in decreased methylation of ST6GAL1 gene (PMID 20938992)
- [Methionine deficiency co-treated with Choline deficiency co-treated with Folic Acid deficiency] results in increased expression of ST6GALNAC2 mRNA (PMID 20938992)
- [Methionine deficiency co-treated with Choline deficiency co-treated with Folic Acid deficiency] results in increased expression of ST6GALNAC4 mRNA (PMID 20938992)
- [Methionine deficiency co-treated with Choline deficiency co-treated with Folic Acid deficiency] results in decreased methylation of ST8SIA2 gene (PMID 20938992)
- [Methionine deficiency co-treated with Choline deficiency co-treated with Folic Acid deficiency] results in increased expression of ST8SIA4 mRNA (PMID 20938992)
- [Methionine deficiency co-treated with Choline deficiency co-treated with Folic Acid deficiency] results in decreased methylation of ST8SIA6 gene (PMID 20938992)
- [Methionine deficiency co-treated with Choline deficiency co-treated with Folic Acid deficiency] results in decreased methylation of and results in increased expression of STAC2 (PMID 20938992)
- [Methionine deficiency co-treated with Choline deficiency co-treated with Folic Acid deficiency] results in increased expression of STAC2 mRNA (PMID 20938992)
- [Methionine deficiency co-treated with Choline deficiency co-treated with Folic Acid deficiency] results in increased methylation of STAC2 gene (PMID 20938992)
- [Methionine deficiency co-treated with Choline deficiency co-treated with Folic Acid deficiency] results in increased expression of STAMBPL1 mRNA (PMID 20938992)
- [Methionine deficiency co-treated with Choline deficiency co-treated with Folic Acid deficiency] results in decreased expression of STARD13 mRNA (PMID 20938992)
- [Methionine deficiency co-treated with Choline deficiency co-treated with Folic Acid deficiency] results in decreased expression of STARD4 mRNA (PMID 20938992)
- [Methionine deficiency co-treated with Choline deficiency co-treated with Folic Acid deficiency] results in increased expression of STARD6 mRNA (PMID 20938992)
- [Methionine deficiency co-treated with Choline deficiency co-treated with Folic Acid deficiency] results in decreased methylation of STAT1 gene (PMID 20938992)
- [Methionine deficiency co-treated with Choline deficiency co-treated with Folic Acid deficiency] results in increased expression of STAT4 mRNA (PMID 20938992)
- [Methionine deficiency co-treated with Choline deficiency co-treated with Folic Acid deficiency] results in decreased expression of STAU2 mRNA (PMID 20938992)
- [Methionine deficiency co-treated with Choline deficiency co-treated with Folic Acid deficiency] results in decreased methylation of and results in increased expression of STC2 (PMID 20938992)
- [Methionine deficiency co-treated with Choline deficiency co-treated with Folic Acid deficiency] results in decreased methylation of STC2 gene (PMID 20938992)
- [Methionine deficiency co-treated with Choline deficiency co-treated with Folic Acid deficiency] results in increased expression of STC2 mRNA (PMID 20938992)
- [Methionine deficiency co-treated with Choline deficiency co-treated with Folic Acid deficiency] results in increased expression of STEAP1 mRNA (PMID 20938992)
- [Methionine deficiency co-treated with Choline deficiency co-treated with Folic Acid deficiency] results in increased expression of STFA2L1 mRNA (PMID 20938992)
- [Methionine deficiency co-treated with Choline deficiency co-treated with Folic Acid deficiency] results in decreased methylation of STK10 gene (PMID 20938992)
- [Methionine deficiency co-treated with Choline deficiency co-treated with Folic Acid deficiency] results in decreased methylation of STK11 gene (PMID 20938992)
- [Methionine deficiency co-treated with Choline deficiency co-treated with Folic Acid deficiency] results in decreased methylation of and results in increased expression of STK11IP (PMID 20938992)
- [Methionine deficiency co-treated with Choline deficiency co-treated with Folic Acid deficiency] results in decreased methylation of STK11IP gene (PMID 20938992)
- [Methionine deficiency co-treated with Choline deficiency co-treated with Folic Acid deficiency] results in decreased expression of STK16 mRNA (PMID 20938992)
- [Methionine deficiency co-treated with Choline deficiency co-treated with Folic Acid deficiency] results in increased methylation of STK25 gene (PMID 20938992)
- [Methionine deficiency co-treated with Choline deficiency co-treated with Folic Acid deficiency] results in decreased methylation of STK38L gene (PMID 20938992)
- [Methionine deficiency co-treated with Choline deficiency co-treated with Folic Acid deficiency] results in decreased methylation of STK39 gene (PMID 20938992)
- [Methionine deficiency co-treated with Choline deficiency co-treated with Folic Acid deficiency] results in decreased expression of STON2 mRNA (PMID 20938992)
- [Methionine deficiency co-treated with Choline deficiency co-treated with Folic Acid deficiency] results in decreased expression of STOX2 mRNA (PMID 20938992)
- [Methionine deficiency co-treated with Choline deficiency co-treated with Folic Acid deficiency] results in decreased methylation of STOX2 gene (PMID 20938992)
- [Methionine deficiency co-treated with Choline deficiency co-treated with Folic Acid deficiency] results in decreased expression of STRA6 mRNA (PMID 20938992)
- [Methionine deficiency co-treated with Choline deficiency co-treated with Folic Acid deficiency] results in decreased expression of STRADB mRNA (PMID 20938992)
- [Methionine deficiency co-treated with Choline deficiency co-treated with Folic Acid deficiency] results in decreased methylation of STRADB gene (PMID 20938992)
- [Methionine deficiency co-treated with Choline deficiency co-treated with Folic Acid deficiency] results in increased methylation of STT3B gene (PMID 20938992)
- [Methionine deficiency co-treated with Choline deficiency co-treated with Folic Acid deficiency] results in increased expression of STX3 mRNA (PMID 20938992)
- [Methionine deficiency co-treated with Choline deficiency co-treated with Folic Acid deficiency] results in decreased methylation of STX4A gene (PMID 20938992)
- [Methionine deficiency co-treated with Choline deficiency co-treated with Folic Acid deficiency] results in decreased methylation of STXBP5 gene (PMID 20938992)
- [Methionine deficiency co-treated with Choline deficiency co-treated with Folic Acid deficiency] results in decreased methylation of STYXL1 gene (PMID 20938992)
- [Methionine deficiency co-treated with Choline deficiency co-treated with Folic Acid deficiency] results in decreased expression of SUCLG2 mRNA (PMID 20938992)
- [Methionine co-treated with Choline co-treated with Folic Acid co-treated with Betaine co-treated with Vitamin B 12 co-treated with Zinc co-treated with Phenobarbital] results in increased expression of SULT1E1 mRNA (PMID 33549593)
- [Methionine deficiency co-treated with Choline deficiency co-treated with Folic Acid deficiency] results in increased expression of SULT2A2 mRNA (PMID 20938992)
- [Methionine deficiency co-treated with Choline deficiency co-treated with Folic Acid deficiency] results in increased expression of SULT2B1 mRNA (PMID 20938992)
- [Methionine deficiency co-treated with Choline deficiency co-treated with Folic Acid deficiency] results in increased methylation of SULT4A1 gene (PMID 20938992)
- [Methionine deficiency co-treated with Choline deficiency co-treated with Folic Acid deficiency] results in increased methylation of SUMF1 gene (PMID 20938992)
- [Methionine deficiency co-treated with Choline deficiency co-treated with Folic Acid deficiency] results in increased methylation of SUPT3H gene (PMID 20938992)
- [Methionine deficiency co-treated with Choline deficiency co-treated with Folic Acid deficiency] results in decreased methylation of SURF1 gene (PMID 20938992)
- [Methionine deficiency co-treated with Choline deficiency co-treated with Folic Acid deficiency] results in increased methylation of SURF2 gene (PMID 20938992)
- [Methionine deficiency co-treated with Choline deficiency co-treated with Folic Acid deficiency] results in increased expression of SUSD2 mRNA (PMID 20938992)
- [Methionine deficiency co-treated with Choline deficiency co-treated with Folic Acid deficiency] results in increased expression of SUSD3 mRNA (PMID 20938992)
- [Methionine deficiency co-treated with Choline deficiency co-treated with Folic Acid deficiency] results in increased expression of SUV39H2 mRNA (PMID 20938992)
- [Methionine deficiency co-treated with Choline deficiency co-treated with Folic Acid deficiency] results in increased expression of SVEP1 mRNA (PMID 20938992)
- [Methionine deficiency co-treated with Choline deficiency co-treated with Folic Acid deficiency] results in increased methylation of and results in decreased expression of SVIL (PMID 20938992)
- [Methionine deficiency co-treated with Choline deficiency co-treated with Folic Acid deficiency] results in increased methylation of SVIL gene (PMID 20938992)
- [Methionine deficiency co-treated with Choline deficiency co-treated with Folic Acid deficiency] results in decreased methylation of SYF2 gene (PMID 20938992)
- [Methionine deficiency co-treated with Choline deficiency co-treated with Folic Acid deficiency] results in increased methylation of SYN2 gene (PMID 20938992)
- [Methionine deficiency co-treated with Choline deficiency co-treated with Folic Acid deficiency] results in increased expression of SYN3 mRNA (PMID 20938992)
- [Methionine deficiency co-treated with Choline deficiency co-treated with Folic Acid deficiency] results in decreased methylation of and results in increased expression of SYNCRIP (PMID 20938992)
- [Methionine deficiency co-treated with Choline deficiency co-treated with Folic Acid deficiency] results in decreased methylation of SYNCRIP gene (PMID 20938992)
- [Methionine deficiency co-treated with Choline deficiency co-treated with Folic Acid deficiency] results in increased expression of SYNCRIP mRNA (PMID 20938992)
- [Methionine deficiency co-treated with Choline deficiency co-treated with Folic Acid deficiency] results in decreased methylation of and results in increased expression of SYNGR1 (PMID 20938992)
- [Methionine deficiency co-treated with Choline deficiency co-treated with Folic Acid deficiency] results in decreased methylation of SYNGR1 gene (PMID 20938992)
- [Methionine deficiency co-treated with Choline deficiency co-treated with Folic Acid deficiency] results in increased expression of SYNGR1 mRNA (PMID 20938992)
- [Methionine deficiency co-treated with Choline deficiency co-treated with Folic Acid deficiency] results in increased expression of SYNM mRNA (PMID 20938992)
- [Methionine deficiency co-treated with Choline deficiency co-treated with Folic Acid deficiency] results in increased expression of SYNPO mRNA (PMID 20938992)
- [Methionine deficiency co-treated with Choline deficiency co-treated with Folic Acid deficiency] results in decreased methylation of SYP gene (PMID 20938992)
- [Methionine deficiency co-treated with Choline deficiency co-treated with Folic Acid deficiency] results in decreased methylation of SYPL2 gene (PMID 20938992)
- [Methionine deficiency co-treated with Choline deficiency co-treated with Folic Acid deficiency] results in increased expression of SYT12 mRNA (PMID 20938992)
- [Methionine deficiency co-treated with Choline deficiency co-treated with Folic Acid deficiency] results in increased methylation of SYT7 gene (PMID 20938992)
- [Methionine deficiency co-treated with Choline deficiency co-treated with Folic Acid deficiency] results in increased expression of SYT9 mRNA (PMID 20938992)
- [Methionine deficiency co-treated with Choline deficiency co-treated with Folic Acid deficiency] results in increased expression of SYTL2 mRNA (PMID 20938992)
- [Methionine deficiency co-treated with Choline deficiency co-treated with Folic Acid deficiency] results in increased methylation of SYVN1 gene (PMID 20938992)
- [Methionine deficiency co-treated with Choline deficiency co-treated with Folic Acid deficiency] results in decreased methylation of T gene (PMID 20938992)
- [Methionine deficiency co-treated with Choline deficiency co-treated with Folic Acid deficiency] results in increased expression of TAC4 mRNA (PMID 20938992)
- [Methionine deficiency co-treated with Choline deficiency co-treated with Folic Acid deficiency] results in increased methylation of TACC3 gene (PMID 20938992)
- [Methionine deficiency co-treated with Choline deficiency co-treated with Folic Acid deficiency] results in increased expression of TACSTD2 mRNA (PMID 20938992)
- [Methionine deficiency co-treated with Choline deficiency co-treated with Folic Acid deficiency] results in decreased methylation of TAF1 gene (PMID 20938992)
- [Methionine deficiency co-treated with Choline deficiency co-treated with Folic Acid deficiency] results in increased expression of TAF1C mRNA (PMID 20938992)
- [Methionine deficiency co-treated with Choline deficiency co-treated with Folic Acid deficiency] results in increased methylation of TAF1C gene (PMID 20938992)
- [Methionine deficiency co-treated with Choline deficiency co-treated with Folic Acid deficiency] results in decreased methylation of TAF6L gene (PMID 20938992)
- [Methionine deficiency co-treated with Choline deficiency co-treated with Folic Acid deficiency] results in increased methylation of TAF9B gene (PMID 20938992)
- [Methionine deficiency co-treated with Choline deficiency co-treated with Folic Acid deficiency] results in increased expression of TAGLN mRNA (PMID 20938992)
- [Methionine deficiency co-treated with Choline deficiency co-treated with Folic Acid deficiency] results in decreased methylation of and results in increased expression of TAGLN2 (PMID 20938992)
- [Methionine deficiency co-treated with Choline deficiency co-treated with Folic Acid deficiency] results in decreased methylation of TAGLN2 gene (PMID 20938992)
- [Methionine deficiency co-treated with Choline deficiency co-treated with Folic Acid deficiency] results in increased expression of TAGLN2 mRNA (PMID 20938992)
- [Methionine deficiency co-treated with Choline deficiency co-treated with Folic Acid deficiency] results in decreased methylation of TAOK1 gene (PMID 20938992)
